Reaction catalysed:
- L-phenylalanine + ATP + H2O = D-phenylalanine + AMP + diphosphate + H(+)
Rhea reactions: L-phenylalanine + ATP + H2O = D-phenylalanine + AMP + diphosphate + H(+) (RHEA:20201)
Cofactors recorded on its proteins: pantetheine 4'-phosphate (5)
Pathways recorded on its proteins:
- Antibiotic biosynthesis; gramicidin S biosynthesis (2)
- Antibiotic biosynthesis; tyrocidine biosynthesis (2)
- Antibiotic biosynthesis; bacitracin biosynthesis (1)

Swiss-Prot proteins (5 in 4 organisms):
- Aneurinibacillus migulanus (Bacillus migulanus): grsA (P0C061)
- Bacillus licheniformis: bacC (O68008)
- Brevibacillus brevis (Bacillus brevis): grsA (P0C062)
- Brevibacillus parabrevis: tycA (P09095), tycB (O30408)

This is EC 5.1.1.11, phenylalanine racemase (ATP-hydrolyzing).
Class: Isomerases (EC 5.-.-.-) > Racemases and epimerases (EC 5.1.-.-) > Acting on amino acids and derivatives (EC 5.1.1.-)
